# Oxytetracycline Anti-bacterial Action Pathway (SMP0122773)

Organism: Homo sapiens
Category: Metabolite Pathway / Drug Action

## Compounds and other labels in the diagram
Oxytetracycline; Protein

## Summary
Oxytetracycline is an oral antibiotic drug used to treat infections caused by a variety of gram-positive and gram-negative microorganisms including Mycoplasma pneumoniae, Pasteurella pestis, Escherichia coli, Haemophilus influenzae (respiratory infections), and Diplococcus pneumoniae. It is a protein synthesis inhibitor. In bacterial protein synthesis, transcription and translation occur in the cytoplasm. Oxytetracycline targets protein translation. Translation occurs using the bacterial 70S ribosome composed of a 50S and a 30S subunit. The ribosome has 3 binding sites, A (acceptor site), P (peptidyl site) and E (exit site). The charged tRNA with an amino acid attached (amino-acyl tRNA) binds to the A site. The P site binds to the tRNA holding the growing polypeptide chain and the E site binds to the uncharged tRNA. Oxytetracyclines enters the bacterial cell through the cell membrane and binds to the 30s subunit of the bacterial ribosome. It then prevents amino-acyl tRNA from binding the A site of the ribosome. Since the A site is the site where incoming amino-acyl tRNA binds, inhibition of its binding prevents growth of the amino chain (protein translation). This inhibits protein synthesis and as a result, growth of the bacterial cell is impeded. Taking oxytetracycline may relieve symptoms such as fever, chills, sweating, nasal congestion, stiff muscles, fast heart rate, nausea, vomiting, diarrhea (signs and symptoms of an infection) and acne lesions. Adverse effects associated with oxytetracycline include abdominal discomfort, epigastric pain, nausea, vomiting, poor appetite, discoloration of teeth and inhibition of bone growth in children, rash, hypersensitivity reactions and glossitis.